Oncogenic pathways in glioma and possibilities for pharmacological interventions, relevant for the models described in this article
Glioma: experimental models and reality. Krissie Lenting, et al. Acta Neuropathol. 2017;133(2):263-282. PMC5250671, F1

Overview of oncogenic pathways in glioma and possibilities for pharmacological interventions, relevant for the models described in this article. Growth factors bind to RTKs resulting in phosphorylation and Ras/Raf and PI3 K signaling to Akt and mTOR, thus driving cell growth and survival. In a substantial percentage of glioblastomas this process is amplified by loss of the counteracting phosphatase PTEN. Akt also can phosphorylate MDM2 thereby stabilizing the protein. This stabilization causes ubiquitinylation and degradation of the tumor suppressor P53, unleashing cyclin D1 complex activity and leading to uncontrolled G1-S progression. Loss of control over the cell cycle is also induced by CDKN2A mutations as CDKN2A products, p14ARF an p16INK4A are important G1-S checkpoint proteins. The PI3 K pathway (activated by phosphorylated growth factor receptor tyrosine kinases [RTKs] such as EGFR, MET or PDGR) may be inhibited by small molecule RTK inhibitors or antibodies directed against ligand binding domains of RTKs or the ligands themselves, thus prevent ligand-receptor interaction. The cyclin D1 pathway (resulting in cell cycle progression from G1 to S phase) may be inhibited by the CDK4/6 inhibitor palbociclib. Finally, mutations in IDH1 or IDH2 result in mutant proteins that catalyze the conversion of α-KG to D-2-HG, causing the G-CIMP phenotype and a transcriptional profile leading to gliomagenesis. AGI-5198 specifically inhibits IDH1R132H activity by binding to the catalytic site of the protein

Automatic matches of the figure's words to Homo sapiens gene names (unchecked): GRB2, PTEN, IDH1, MTOR, MDM2, RB1, CDK4
Automatic matches of the figure's words to Mus musculus gene names (unchecked): Grb2, ras, Pten, Idh1, Mtor, Mdm2, Rb1, Cdk4
